Reaction: CPD-409 = CPD-504
Not balanced or not checked.
Compounds:
- CPD-409 (MNXM507034; seedM:cpd24466), C4H7O4*, charge 0, SMILES [*]C(=O)OC(CO)CO
- CPD-504 (MNXM733611; seedM:cpd24552), C4H7O4*, charge 0, SMILES [*]C(=O)OCC(O)CO

The same reaction in each source database:
- ModelSEED: CPD-409 = CPD-504

Names: RXN-1603.c

Source identifiers: ModelSEED rxn23712
MetaNetX MNXR176721
